# K03H6.2, Protein K03H6.2 (Caenorhabditis elegans)

Lipid-related gene in the LIPID MAPS Proteome Database (LMP008212). Gene ID 176959. UniProt O61218.

Synonyms: CELE_K03H6.2
GO function: hydrolase activity (IEA); receptor activity (IEA)
GO process: lipid metabolic process (IEA); multicellular organismal development (IEA)
GO component: membrane (IEA)
Domains: Alpha/Beta hydrolase fold; Fungal lipase-like domain; Plexin-like_fold